Reactions and enzymes of one metabolic pathway
1. L-phenylalanine = trans-cinnamate + NH3
   enzyme: aspartate ammonia-lyase (EC 4.3.1.1) [Escherichia coli K-12 aspA; Bacillus subtilis subsp. subtilis str. 168 ansB]; tyrosine ammonia-lyase (EC 4.3.1.23); phenylalanine ammonia-lyase (EC 4.3.1.24) [Arabidopsis thaliana PAL1, PAL2, PAL3, PAL4]; phenylalanine/tyrosine ammonia-lyase (EC 4.3.1.25); L-tryptophan ammonia lyase (EC 4.3.1.31)
   note: natural substrates
   ids: KEGG R00697; MetaCyc PHENYLALANINE-AMMONIA-LYASE-RXN; SABIO-RK 1076; BRENDA BR3427
2. S-adenosyl-L-methionine + caffeoyl-CoA = S-adenosyl-L-homocysteine + feruloyl-CoA
   enzyme: caffeoyl-CoA O-methyltransferase (EC 2.1.1.104) [Arabidopsis thaliana At1g67980, At4g26220, CCOAOMT1]; tricin synthase (EC 2.1.1.175)
   note: natural substrates
   ids: KEGG R01942; MetaCyc CAFFEOYL-COA-O-METHYLTRANSFERASE-RXN; SABIO-RK 1995; BRENDA BR43863
3. S-adenosyl-L-methionine + 3,4-dihydroxy-trans-cinnamate = S-adenosyl-L-homocysteine + 3-methoxy-4-hydroxy-trans-cinnamate
   enzyme: caffeate O-methyltransferase (EC 2.1.1.68) [Arabidopsis thaliana OMT1]; caffeoyl-CoA O-methyltransferase (EC 2.1.1.104) [Arabidopsis thaliana At1g67980, At4g26220, CCOAOMT1]
   note: natural substrates
   ids: KEGG R03366; MetaCyc RXN-1104; SABIO-RK 14976; BRENDA BR43911
4. feruloyl-CoA + tyramine = CoA + N-feruloyltyramine
   enzyme: tyramine N-feruloyltransferase (EC 2.3.1.110)
   note: natural substrates
   ids: KEGG R02385; MetaCyc TYRAMINE-N-FERULOYLTRANSFERASE-RXN; BRENDA BR43975
5. palmitoyl-CoA + H2O = CoA + palmitate
   enzyme: carboxylesterase (EC 3.1.1.1) [Homo sapiens CES1, CES2, CES3, CES5A, OVCA2; Mus musculus Ces1c, Ces1d, Ces1e, Ces1f, Ces1, Ces3a, Ces3b, Ces5a, Ovca2; Escherichia coli K-12 frsA; Arabidopsis thaliana CXE11, CXE12, CXE13, CXE16, CXE17, CXE18, CXE1, CXE20, CXE2, CXE3, CXE4, CXE5; Bacillus subtilis subsp. subtilis str. 168 est, nap, ybfK]; acylglycerol lipase (EC 3.1.1.23) [Homo sapiens ABHD12, ABHD2, ABHD6, ABHD16A, LIPE, MGLL; Mus musculus Abhd12, Abhd2, Abhd6, Abhd16a, Lipe, Mgll; Saccharomyces cerevisiae S288C MGL2, YJU3]; lysophospholipase (EC 3.1.1.5) [Homo sapiens LIPC, ASPG, PLA2G4A, PLA2G4B, PLA2G4C, PLA2G15, PLB1, PNPLA6, PNPLA7, PNPLA8, PLA2G6; Mus musculus Lipc, Aspg, Pla2g4a, Pla2g4b, Pla2g4c, Pla2g15, Plb1, Pnpla6, Pnpla7, Pnpla8, Pla2g6; Saccharomyces cerevisiae S288C NTE1, PLB1, PLB2, PLB3; Escherichia coli K-12 pldB, tesA];  (EC 3.1.2); acetyl-CoA hydrolase (EC 3.1.2.1) [Homo sapiens ACOT12, ACOT8, ACAA2; Mus musculus Acot12, Acot8, Acaa2; Saccharomyces cerevisiae S288C ACH1, EAT1]; palmitoyl-CoA hydrolase (EC 3.1.2.2) [Homo sapiens ACOT11, ACOT13, ACOT1, ACOT2, ACOT4, ACOT8, ACOT9, BAAT, ACOT7, MBLAC2, PLA2G6, PPT1; Mus musculus Acot11, Acot13, Acot1, Acot2, Acot3, Acot5, Acot8, Acot9, Baat, Acot7, Mblac2, Pla2g6; Saccharomyces cerevisiae S288C TES1; Escherichia coli K-12 tesA; Arabidopsis thaliana ACH2]; acyl-CoA hydrolase (EC 3.1.2.20) [Saccharomyces cerevisiae S288C ATF1; Escherichia coli K-12 tesB, yigI; Arabidopsis thaliana CNTE1, ACH2]; palmitoyl[protein] hydrolase (EC 3.1.2.22) [Homo sapiens ABHD17A, ABHD17B, ABHD17C, ABHD10, CLN5, CPT1C, DESI1, DESI2, LYPLA1, LYPLA2, LYPLAL1, PPT1; Mus musculus Abhd17a, Abhd17b, Abhd17c, Abhd10, Cln5, Cpt1c, Desi1, Desi2, Lypla1, Lypla2, Lyplal1, Ppt1; Saccharomyces cerevisiae S288C YLR118C]; phenylacetyl-CoA hydrolase (EC 3.1.2.25); acetyl-CoA C-acyltransferase (EC 2.3.1.16) [Homo sapiens HADHB, SCP2, ACAA1, ACAA2; Mus musculus Hadhb, Scp2, Acaa1a, Acaa1b, Acaa2; Saccharomyces cerevisiae S288C POT1; Escherichia coli K-12 fadA, fadI; Arabidopsis thaliana KAT1, PED1, KAT5; Bacillus subtilis subsp. subtilis str. 168 fadA]
   note: natural substrates
   ids: KEGG R01274,R08174; MetaCyc PALMITOYL-COA-HYDROLASE-RXN,RXN-16395,RXN-9624; SABIO-RK 1490,6573; BRENDA BR48147,BS115468
6. oleoyl-CoA + H2O = oleic acid + CoA
   enzyme: carboxylesterase (EC 3.1.1.1) [Homo sapiens CES1, CES2, CES3, CES5A, OVCA2; Mus musculus Ces1c, Ces1d, Ces1e, Ces1f, Ces1, Ces3a, Ces3b, Ces5a, Ovca2; Escherichia coli K-12 frsA; Arabidopsis thaliana CXE11, CXE12, CXE13, CXE16, CXE17, CXE18, CXE1, CXE20, CXE2, CXE3, CXE4, CXE5; Bacillus subtilis subsp. subtilis str. 168 est, nap, ybfK]; acetyl-CoA hydrolase (EC 3.1.2.1) [Homo sapiens ACOT12, ACOT8, ACAA2; Mus musculus Acot12, Acot8, Acaa2; Saccharomyces cerevisiae S288C ACH1, EAT1]; palmitoyl-CoA hydrolase (EC 3.1.2.2) [Homo sapiens ACOT11, ACOT13, ACOT1, ACOT2, ACOT4, ACOT8, ACOT9, BAAT, ACOT7, MBLAC2, PLA2G6, PPT1; Mus musculus Acot11, Acot13, Acot1, Acot2, Acot3, Acot5, Acot8, Acot9, Baat, Acot7, Mblac2, Pla2g6; Saccharomyces cerevisiae S288C TES1; Escherichia coli K-12 tesA; Arabidopsis thaliana ACH2]; acyl-CoA hydrolase (EC 3.1.2.20) [Saccharomyces cerevisiae S288C ATF1; Escherichia coli K-12 tesB, yigI; Arabidopsis thaliana CNTE1, ACH2]; palmitoyl[protein] hydrolase (EC 3.1.2.22) [Homo sapiens ABHD17A, ABHD17B, ABHD17C, ABHD10, CLN5, CPT1C, DESI1, DESI2, LYPLA1, LYPLA2, LYPLAL1, PPT1; Mus musculus Abhd17a, Abhd17b, Abhd17c, Abhd10, Cln5, Cpt1c, Desi1, Desi2, Lypla1, Lypla2, Lyplal1, Ppt1; Saccharomyces cerevisiae S288C YLR118C]; acetyl-CoA C-acetyltransferase (EC 2.3.1.9) [Homo sapiens ACAT2, ACAA1, ACAT1, ACAA2; Mus musculus Acat2, Acaa1a, Acaa1b, Acat1, Acaa2; Saccharomyces cerevisiae S288C ERG10; Escherichia coli K-12 atoB, yqeF; Arabidopsis thaliana ACCT1, ACCT2; Bacillus subtilis subsp. subtilis str. 168 mmgA]
   note: natural substrates
   ids: KEGG R08176; MetaCyc RXN-9666; SABIO-RK 6580; BRENDA BS115467
7. ATP + caffeate + CoA = AMP + diphosphate + caffeoyl-CoA
   enzyme: 4-coumarate-CoA ligase (EC 6.2.1.12) [Arabidopsis thaliana 4CL1, 4CL2, 4CL3, 4CL4, 4CLL1, 4CLL2, 4CLL3, 4CLL6, 4CLL8]
   note: natural substrates
   ids: KEGG R01943; MetaCyc RXN-1126; SABIO-RK 12842,1996; BRENDA BS26
8. ATP + ferulate + CoA = AMP + diphosphate + feruloyl-CoA
   enzyme: 4-coumarate-CoA ligase (EC 6.2.1.12) [Arabidopsis thaliana 4CL1, 4CL2, 4CL3, 4CL4, 4CLL1, 4CLL2, 4CLL3, 4CLL6, 4CLL8]; trans-feruloyl-CoA synthase (EC 6.2.1.34) [Arabidopsis thaliana 4CL1, 4CL3, 4CL4]
   note: natural substrates
   ids: KEGG R02194; MetaCyc 6.2.1.34-RXN; SABIO-RK 2167; BRENDA BS27
9. ATP + 16-hydroxypalmitic acid + CoA = AMP + diphosphate + 16-hydroxypalmitoyl-CoA
   enzyme: long-chain-fatty-acid-CoA ligase (EC 6.2.1.3) [Homo sapiens ACSBG1, ACSBG2, ACSL1, ACSL3, ACSL4, ACSL5, ACSL6, SLC27A1, SLC27A2, SLC27A3, SLC27A4, SLC27A5; Mus musculus Acsbg1, Acsbg2, Acsl1, Acsl3, Acsl4, Acsl5, Acsl6, Slc27a1, Slc27a2, Slc27a3, Slc27a4, Slc27a5; Saccharomyces cerevisiae S288C FAA1, FAA2, FAA3, FAA4; Escherichia coli K-12 fadD; Arabidopsis thaliana LACS1, LACS2, LACS3, LACS4, LACS5, LACS6, LACS7, LACS8, LACS9; Bacillus subtilis subsp. subtilis str. 168 lcfA, lcfB]
   note: natural substrates
   ids: MetaCyc RXN-16389; SABIO-RK 13099; BRENDA BS379209
10. 4-coumarate + reduced [NADPH-hemoprotein reductase] + dioxygen = trans-caffeate + H2O + oxidized [NADPH-hemoprotein reductase]
   enzyme: 5-O-(4-coumaroyl)-D-quinate 3'-monooxygenase (EC 1.14.14.96)
   note: natural substrates, generic, protein
   ids: MetaCyc RXN-1103
11. docosanoyl-CoA + reduced [NADPH-hemoprotein reductase] + dioxygen = 22-hydroxy-docosanoyl-CoA + oxidized [NADPH-hemoprotein reductase] + H2O
   enzyme:  (EC 1.14.14)
   note: natural substrates, generic, protein
   ids: MetaCyc RXN-12155
12. palmitate + dioxygen + reduced [NADPH-hemoprotein reductase] = 16-hydroxypalmitate + oxidized [NADPH-hemoprotein reductase] + H2O
   enzyme: long-chain fatty acid omega-monooxygenase (EC 1.14.14.80) [Homo sapiens CYP2U1, CYP4A11, CYP4A22, CYP4F11, CYP4V2; Mus musculus Cyp2u1, Cyp4a10, Cyp4v2; Arabidopsis thaliana CYP704B1, CYP86A1]
   note: natural substrates, generic, protein
   ids: MetaCyc RXN-16398
13. oleate + dioxygen + reduced [NADPH-hemoprotein reductase] = 18-hydroxyoleate + oxidized [NADPH-hemoprotein reductase] + H2O
   enzyme: long-chain fatty acid omega-monooxygenase (EC 1.14.14.80) [Homo sapiens CYP2U1, CYP4A11, CYP4A22, CYP4F11, CYP4V2; Mus musculus Cyp2u1, Cyp4a10, Cyp4v2; Arabidopsis thaliana CYP704B1, CYP86A1]
   note: natural substrates, generic, protein
   ids: MetaCyc RXN-16400
14. cinnamate + dioxygen + reduced [NADPH-hemoprotein reductase] = 4-coumarate + H2O + oxidized [NADPH-hemoprotein reductase]
   enzyme: trans-cinnamate 4-monooxygenase (EC 1.14.14.91) [Arabidopsis thaliana CYP73A5]
   note: natural substrates, generic, protein
   ids: MetaCyc TRANS-CINNAMATE-4-MONOOXYGENASE-RXN
15. 22-carboxy-docosanoyl-CoA + sn-glycerol 3-phosphate = coenzyme A + 2-C22:0-DCA-LPA
   enzyme: glycerol-3-phosphate 2-O-acyltransferase (EC 2.3.1.198) [Arabidopsis thaliana GPAT4, GPAT6]
   note: natural substrates
   ids: MetaCyc RXN-13734
16. 22-hydroxy-docosanoyl-CoA + NADP+ = 22-oxo-docosanoyl-CoA + NADPH + H+
   enzyme:  (EC 1.1.1)
   note: natural substrates
   ids: MetaCyc RXN-12156
17. 18-hydroxyoleate + NADP+ = 18-oxo-oleate + NADPH + H+
   enzyme:  (EC 1.1.1)
   note: natural substrates
   ids: MetaCyc RXN-16416
18. alpha,omega-9Z-octadecenedioate + coenzyme A + ATP = omega-carboxy-(9Z)-octadec-9-enoyl-CoA + diphosphate + AMP
   enzyme: long-chain-fatty-acid-CoA ligase (EC 6.2.1.3) [Homo sapiens ACSBG1, ACSBG2, ACSL1, ACSL3, ACSL4, ACSL5, ACSL6, SLC27A1, SLC27A2, SLC27A3, SLC27A4, SLC27A5; Mus musculus Acsbg1, Acsbg2, Acsl1, Acsl3, Acsl4, Acsl5, Acsl6, Slc27a1, Slc27a2, Slc27a3, Slc27a4, Slc27a5; Saccharomyces cerevisiae S288C FAA1, FAA2, FAA3, FAA4; Escherichia coli K-12 fadD; Arabidopsis thaliana LACS1, LACS2, LACS3, LACS4, LACS5, LACS6, LACS7, LACS8, LACS9; Bacillus subtilis subsp. subtilis str. 168 lcfA, lcfB]
   note: natural substrates
   ids: MetaCyc RXN-16418
19. 22-oxo-docosanoyl-CoA + NADP+ + H2O = 22-carboxy-docosanoyl-CoA + NADPH + H+
   enzyme:  (EC 1.2.1)
   note: natural substrates
   ids: MetaCyc RXN-12157
20. 18-oxo-oleate + NADP+ + H2O = alpha,omega-9Z-octadecenedioate + NADPH + H+
   enzyme:  (EC 1.2.1)
   note: natural substrates
   ids: MetaCyc RXN-16417
Gene names in square brackets are Swiss-Prot proteins with that EC number.

Pathway: suberin monomers biosynthesis (MetaCyc pathway; reactions matched in BKMS-react)